Organism: Pseudomonas aeruginosa PAO1
Location: Cytoplasmic
General function: metabolic process
Specific function: catalytic activity

Reactions:
D-3-HYDROXYACYL-COA => Cis-2-enoyl-CoAs + Water
L-3-HYDROXYACYL-COA => TRANS-D2-ENOYL-COA + Water
Long-Chain-3S-Hydroxyacyl-CoAs => Long-Chain-Trans-23-Dehydroacyl-CoA + Water

Gene Ontology:
Function: catalytic activity
Process: metabolic process

Protein: probable enoyl-CoA hydratase/isomerase (PA1629)